Reaction: L-Leucyl-L-alanine + H(+) + N-benzyloxycarbonylglycine = Benzyloxycarbonyl-Gly-Leu-Ala + H2O
Mass and charge balanced.
Compounds:
- L-Leucyl-L-alanine (MNXM1371085; sabiorkM:24771), C9H18N2O3, charge 0, SMILES CC(C)CC(N)C(O)=NC(C)C(=O)O
- H(+) (MNXM1; mnx:PROTON), H, charge 1, SMILES [H+]
- N-benzyloxycarbonylglycine (MNXM4725; chebi:368997), C10H10NO4, charge -1, SMILES O=C([O-])CNC(=O)OCC1=CC=CC=C1
- Benzyloxycarbonyl-Gly-Leu-Ala (MNXM167202; sabiorkM:29328), C19H27N3O6, charge 0, SMILES CC(C)C[C@H](N=C(O)CN=C(O)OCC1=CC=CC=C1)C(O)=N[C@@H](C)C(=O)O
- H2O (WATER; mnx:WATER), H2O, charge 0, SMILES [H]O[H]

The same reaction in each source database:
- SABIO-RK: H2O + Benzyloxycarbonyl-Gly-Leu-Ala = Leu-Ala + Benzyloxycarbonyl-Gly

Names: thermolysin; bacillolysin
EC numbers: 3.4.24.27 (thermolysin); 3.4.24.28 (bacillolysin)
Source identifiers: SABIO-RK 13757
MetaNetX MNXR132308
